Organism: Mycoplasmoides pneumoniae (strain ATCC 29342 / M129 / Subtype 1) (Mycoplasma pneumoniae)

Sub-pathway: UDP from UMP (UMPK route)
Step 1 of 1: Uridylate kinase, gene pyrH (MPN_632), UniProt P75165, EC 2.7.4.22
  UMP + ATP = UDP + ADP [RHEA:24400]
  Regulation: Inhibited by UTP.
  Location: Cytoplasm
  Function: Catalyzes the reversible phosphorylation of UMP to UDP.
  Evidence for the pathway: by sequence model

Pathway: CTP biosynthesis via de novo pathway (pyrimidine metabolism) in Mycoplasmoides pneumoniae (strain ATCC 29342 / M129 / Subtype 1) (Mycoplasma pneumoniae).
